# Template4MB2 Predicted Metabolism Pathway (PW176445)

Organism: Homo sapiens
Category: Metabolic

## Summary
Metabolites of Template4MB1 are predicted with biotransformer.

## Proteins
Cytochrome P450 3A4 (CYP3A4, P08684)

## Compounds and other labels in the diagram
Liver; Pentazocine; Sildenafil

## References
PMID 35536252